Aromatic Acid Breakdown in Escherichia coli C
Subsystem of iEC1344_C, a genome-scale metabolic model of Escherichia coli C. It holds 4 reactions and 6 genes.
The model file names no subsystems; reactions are grouped by the subsystem or pathway that their identifiers have in BiGG, VMH, KEGG or MetaCyc, so a group may be only a fragment of its pathway.

- Phenylacetic acid [extracellular space] ⇌ Phenylacetic acid [periplasm]. Phenylacetic acid transport via outer membrane porin, encoded by PhoE [locus_3116] or OmpF [locus_274] or OmpN [locus_4249] or OmpC [locus_1413]. MetaNetX MNXR102320.
- 3 Nitrotyramine + H2O + O2 → 4 Hydroxy 3 Nitro Phenylacetaldehyde + Hydrogen peroxide + Ammonium in the periplasm. 3 Nitrotyramine oxygen oxidoreductase deaminating  flavin containing   periplasm, encoded by TynA [locus_4238]. Rhea 35107, 35108; MetaNetX MNXR94937.
- 4 Hydroxy 3 Nitro Phenylacetaldehyde + H2O + NAD+ → 4 Hydroxy 3 Nitro Phenylacetic acid + 2 H+ + NADH in the cytosol. Aldehyde dehydrogenase  4 hydroxy 3 nitrophenylacetaldehyde  NAD, encoded by FeaB [locus_4239]. Rhea 35151, 35153; MetaNetX MNXR95002.
- 3,4-Dihydroxyphenylacetaldehyde + H2O + NAD+ → 3-4-Dihydroxyphenylacetate + 2 H+ + NADH in the cytosol. Aldehyde dehydrogenase  3 4 dihydroxyphenylacetaldehyde  NAD (EC 1.2.1.5, 1.2.1.29, 1.2.1.3), encoded by FeaB [locus_4239]. KEGG R03300; MetaNetX MNXR94831.

Genes: PhoE, OmpF, OmpN, OmpC, TynA, FeaB